Pathway figure: Epigenetic Alterations in Renal Cell Cancer With TKIs Resistance: From Mechanisms to Clinical Applications
Paper: Epigenetic Alterations in Renal Cell Cancer With TKIs Resistance: From Mechanisms to Clinical Applications. Qinhan Li, et al. Front Genet. 2020;11:562868. PMC7835797, Figure 1
Text mining of the figure suggests these Homo sapiens genes: GAS6, HGF, AXL, PTEN, MTOR, CTNNB1, SOX5, SMYD2, QPCT, ZEB2, CDH1, EZH2

Caption: Mechanisms of tyrosine kinase inhibitor (TKI) resistance mediated by epigenetic alterations in renal cell carcinoma (RCC): vascular endothelial growth factor (VEGF) and platelet-derived growth factor (PDGF) bind to a tyrosine kinase receptor and activate the downstream focal adhesion kinase (FAK), PI3K, and RAS pathways. Activated FAK, PI3K, and RAS phosphorylate their downstream signaling cascade, eventually leading to the translation and accumulation of hydroxylated hypoxia inducible factor 1 (HIF-1α) and HIF-2α. In RCC, TKIs exert their influence on antiangiogenesis through inhibition of tyrosine kinase receptor. Epithelial-mesenchymal transition (EMT), activation of downstream signaling pathways and bypass pathways mediated by epigenetic alterations are responsible for the TKIs resistance. Long non-coding RNA (lncRNA)-SARCC increases miR-143-3p expression, thus inhibiting its downstream signals, including AKT, RAS, and ERK. miR-130 enhances HIF signaling by inhibition of PTEN. Hypermethylated QPCT reduces its protein level, leading to inhibition of RAS. EMT, a key transformation in TKIs resistance, is promoted by SOX5, zinc finger E-box binding 2 (ZEB2), and β-Catenin while inhibited by E-cadherin. lncRNA-GAS5 promotes EMT by competing with miR-21 which suppresses the expression of SOX5. miR-141 suppresses the expression of ZEB2 to inhibit its promotion of EMT. SET and MYND domain-containing protein 2 (SMYD2) leads to EMT by promoting the expression of miR-125b, which inhibits DDK3 and activates Wnt/β-catenin signaling pathway. The chromatin modifier enhancer of zeste homolog 2 (EZH2) can not only inhibit E-cadherin but also activate FAK signaling pathway to exert its influence on TKIs resistance. Except for VEGF receptor (VEGFR) and PDGF receptor (PDGFR), activation of MET, AXL, and IL-6 pathways can also lead to phosphorylation of downstream transduction cascades, such as PI3K, STAT3, and RAS. lncRNA Activated in RCC with Sunitinib Resistance (lncARSR) inhibits miR-34 and miR-449, and thus activates MET/AXL pathway. miR-32-5p inhibits MET pathway while lncRNA-SRLR activates interleukin-6 (IL-6)R pathway. RCC, renal cell carcinoma; VEGF, vascular endothelial growth factor; PDGF, platelet-derived growth factor; TKI, tyrosine kinase inhibitor; QPCT, the methylation of glutaminyl peptide cyclotransferase; AR, androgen receptor; EMT, epithelial-to-mesenchymal transition; EZH2, the chromatin modifier enhancer of zeste homolog 2; ZEB2, zinc finger E-box binding 2; SMYD2, SET and MYND domain-containing protein 2; GAS6, growth-arrest-specific protein 6; HGF, hepatocyte growth factor; IL-6, interleukin-6.
